MNXR184632: reaction in the MetaNetX namespace

Reaction: trans,octacis-decaprenylphospho-beta-D-mannose + AcPIM5 = trans,octa-cis-decaprenyl phosphate + H(+) + AcPIM6
Mass and charge balanced.
EC numbers: 2.4.1.M21

The same reaction in each source database:
- ModelSEED rxn42475: beta-D-Mannosylphosphodecaprenol + AcPIM5 = H+ + Decaprenol phosphate + AcPIM6
